Tetrahydrofolate interconversion in Bacillus cereus (strain ATCC 10987 / NRS 248)

Class: One-carbon metabolism

Member: Formate--tetrahydrofolate ligase, gene fhs (BCE_2187), UniProt Q739F4, EC 6.3.4.3
  (6S)-5,6,7,8-tetrahydrofolate + formate + ATP = (6R)-10-formyltetrahydrofolate + ADP + phosphate [RHEA:20221]
  Evidence for the pathway: by sequence model
Member: Bifunctional protein FolD, gene folD (BCE_4254), UniProt Q731B2, EC 1.5.1.5, 3.5.4.9
  (6R)-5,10-methylene-5,6,7,8-tetrahydrofolate + NADP(+) = (6R)-5,10-methenyltetrahydrofolate + NADPH [RHEA:22812]
  (6R)-5,10-methenyltetrahydrofolate + H2O = (6R)-10-formyltetrahydrofolate + H(+) [RHEA:23700]
  Function: Catalyzes the oxidation of 5,10-methylenetetrahydrofolate to 5,10-methenyltetrahydrofolate and then the hydrolysis of 5,10-methenyltetrahydrofolate to 10-formyltetrahydrofolate.
  Evidence for the pathway: by sequence model
Member: Serine hydroxymethyltransferase, gene glyA (BCE_5441), UniProt Q72XD7, EC 2.1.2.1
  (6R)-5,10-methylene-5,6,7,8-tetrahydrofolate + glycine + H2O = (6S)-5,6,7,8-tetrahydrofolate + L-serine [RHEA:15481]
  Cofactors: pyridoxal 5'-phosphate
  Location: Cytoplasm
  Evidence for the pathway: by sequence model
